MNXR200116: reaction in the MetaNetX namespace

Reaction: prefumagillin (MNXM1378289) + a holo [Fma polyketide synthase] (MNXM1562881) = dodecapentaenoyl-[Fma polyketide synthase] (MNXM1562857) + fumagillol (MNXM53983)
Mass and charge balanced.
Compounds:
- prefumagillin (MNXM1378289; chebi:193520), C28H38O5, charge 0, SMILES C/C=C/C=C/C=C/C=C/C=C/C(=O)O[C@@H]1CC[C@]2(CO2)[C@@H]([C@@]2(C)O[C@@H]2CC=C(C)C)[C@@H]1OC
- a holo [Fma polyketide synthase] (MNXM1562881; metacycM:Fma-PKS), C14H25N3O8PS*2, charge -1, SMILES [*]N[C@@H](COP(=O)([O-])OCC(C)(C)[C@@H](O)C(=O)NCCC(=O)NCCS)C([*])=O
- dodecapentaenoyl-[Fma polyketide synthase] (MNXM1562857; metacycM:Dodecapentaenoyl-Fma-PKS), C26H37N3O9PS*2, charge -1, SMILES [*]N[C@@H](COP(=O)([O-])OCC(C)(C)[C@@H](O)C(=O)NCCC(=O)NCCSC(=O)/C=C/C=C/C=C/C=C/C=C/C)C([*])=O
- fumagillol (MNXM53983; chebi:324935), C16H26O4, charge 0, SMILES CO[C@@H]1[C@H](O)CC[C@]2(CO2)[C@H]1[C@@]1(C)O[C@@H]1CC=C(C)C

The same reaction in each source database:
- MetaCyc RXN-23546: dodecapentaenoyl-[Fma polyketide synthase] + fumagillol => prefumagillin + a holo [Fma polyketide synthase]
